# DBF4
Type: protein
Organism: Homo sapiens
Identifier: Q9UBU7
Protein name: Protein DBF4 homolog A

Curated causal relations that act on it:
1. ATM (Serine-protein kinase ATM) down-regulates DBF4 by phosphorylation at Ser539 (GLITINSsQEHLTVQ), Ser502 (FSTDNSGsQPKQKSD), Thr449 (DDIRQNFtQLPLHKN).
  Evidence (PMID 22123827; Homo sapiens): Dbf4/cdc7 (dbf4-dependent kinase (ddk)) is activated at the onset of s-phase, and its kinase activity is required for dna replication initiation from each origin. We identified novel atm/atr phosphorylation sites on dbf4 and showed that atm/atr-mediated phosphorylation of dbf4 is critical for the intra-s-phase checkpoint to inhibit dna replication.
2. ATR (Serine/threonine-protein kinase ATR) down-regulates DBF4 by phosphorylation at Thr449 (DDIRQNFtQLPLHKN), Ser539 (GLITINSsQEHLTVQ), Ser502 (FSTDNSGsQPKQKSD).
  Evidence (PMID 22123827; Homo sapiens): Dbf4/cdc7 (dbf4-dependent kinase (ddk)) is activated at the onset of s-phase, and its kinase activity is required for dna replication initiation from each origin. We identified novel atm/atr phosphorylation sites on dbf4 and showed that atm/atr-mediated phosphorylation of dbf4 is critical for the intra-s-phase checkpoint to inhibit dna replication.